Pathway figure: Canonical and noncanonical AHR signaling pathways
Paper: AHR: The Overlooked
Mediator in SkincareBridging
Environmental Sensing and Skin Physiology. Xiaoxu Hu, et al. Environ Health (Wash). 2026 Jan 05;4(5). PMC13184906, F1
Text mining of the figure suggests these Homo sapiens genes: AHRR, AHR, AIP, ARNT, CYP1A1, TIPARP, KLF6

Caption: Canonical and noncanonical AHR signaling pathways. (a) In the canonical pathway, xenobiotic ligands bind to the cytoplasmic AHR complex (HSP90/p23/AIP/c-Src), promoting AHR activation, nuclear translocation, heterodimerization with ARNT, and the transcription of XRE/DRE-driven target genes such as AHRR, CYP1A1, and TIPARP. (b) In the noncanonical pathway, physiological ligands derived from host metabolites, microorganisms, or dietary sources elicit alternative signaling. Activated AHR engages cytosolic c-Src–mediated cascades and recruits additional transcription factors (TFs) to non-XRE/DRE regulatory elements, influencing gene expression programs including KLF6 and NF-κB. Abbreviations: AHR, aryl hydrocarbon receptor; ARNT, AHR nuclear translocator; AHRR, aryl hydrocarbon receptor repressor; AIP, AHR-interacting protein; HSP90, heat shock protein 90; XRE, xenobiotic response element; DRE, dioxin response element; CYP1A1, cytochrome P4501A1; TIPARP, TCDD-inducible poly­(ADP-ribose) polymerase; KLF6, kruppel-like factor 6; NF-κB, nuclear factor kappa B; TFs, transcription factors
